Pathway figure: HCK as a key target of CXCL12, CXCR4, PI3K/AKT, and MAPK/ERK signaling pathway, modulating chemotaxis and cytoskeleton activity
Paper: Hematopoietic Cell Kinase (HCK) Is a Player of the Crosstalk Between Hematopoietic Cells and Bone Marrow Niche Through CXCL12/CXCR4 Axis. Fernanda Marconi Roversi, et al. Front Cell Dev Biol. 2021;9:634044. PMC8027121, F4

Caption: HCK as a key target of CXCL12, CXCR4, PI3K/AKT, and MAPK/ERK signaling pathway, modulating chemotaxis and cytoskeleton activity. CXCL12 is secreted by bone marrow mesenchymal stromal cells and binds and triggers its receptor, CXCR4 on hematopoietic cells. This interaction results in the activation of HCK and, consequently, PI3K/AKT/P70S6K and MAPK/ERK pathways, regulating processes as chemotaxis, cytoskeleton (actin polymerization) and gene expression (CXCR4). Thus, HCK could control the leukemic cell homing to the protective BM niche by a migratory advantage of leukemic cells and could represent a potential target for new therapeutical approaches for AML. Figure was produced using Servier Medical Art. http://www.servier.com/Smart/ImageBank.aspx?id=729.
